Pathway: peptidoglycan biosynthesis
Organism: Shewanella putrefaciens (strain CN-32 / ATCC BAA-453)

Class: Cell wall biogenesis

Member: D-alanine--D-alanine ligase, gene ddl (Sputcn32_1801), UniProt A4Y6E2, EC 6.3.2.4
  2 D-alanine + ATP = D-alanyl-D-alanine + ADP + phosphate + H(+) [RHEA:11224]
  Cofactors: Mg(2+), Mn(2+)
  Location: Cytoplasm
  Evidence for the pathway: by sequence model
Member: Phospho-N-acetylmuramoyl-pentapeptide-transferase, gene mraY (Sputcn32_0484), UniProt A4Y2N3, EC 2.7.8.13
  UDP-N-acetyl-alpha-D-muramoyl-L-alanyl-gamma-D-glutamyl-meso-2,6-diaminopimeloyl-D-alanyl-D-alanine + di-trans,octa-cis-undecaprenyl phosphate = di-trans,octa-cis-undecaprenyl diphospho-N-acetyl-alpha-D-muramoyl-L-alanyl-D-glutamyl-meso-2,6-diaminopimeloyl-D-alanyl-D-alanine + UMP [RHEA:28386]
  Cofactors: Mg(2+)
  Location: Cell inner membrane; Multi-pass membrane protein
  Function: Catalyzes the initial step of the lipid cycle reactions in the biosynthesis of the cell wall peptidoglycan: transfers peptidoglycan precursor phospho-MurNAc-pentapeptide from UDP-MurNAc-pentapeptide onto the lipid carrier undecaprenyl phosphate, yielding undecaprenyl-pyrophosphoryl-MurNAc-pentapeptide, known as lipid I.
  Evidence for the pathway: by sequence model
Member: UDP-N-acetylglucosamine 1-carboxyvinyltransferase, gene murA (Sputcn32_0727), UniProt A4Y3C4, EC 2.5.1.7
  phosphoenolpyruvate + UDP-N-acetyl-alpha-D-glucosamine = UDP-N-acetyl-3-O-(1-carboxyvinyl)-alpha-D-glucosamine + phosphate [RHEA:18681]
  Location: Cytoplasm
  Function: Cell wall formation. Adds enolpyruvyl to UDP-N-acetylglucosamine.
  Evidence for the pathway: by sequence model
Member: UDP-N-acetylmuramate--L-alanine ligase, gene murC (Sputcn32_0488), UniProt A4Y2N7, EC 6.3.2.8
  UDP-N-acetyl-alpha-D-muramate + L-alanine + ATP = UDP-N-acetyl-alpha-D-muramoyl-L-alanine + ADP + phosphate + H(+) [RHEA:23372]
  Location: Cytoplasm
  Evidence for the pathway: by sequence model
Member: UDP-N-acetylglucosamine--N-acetylmuramyl-(pentapeptide) pyrophosphoryl-undecaprenol N-acetylglucosamine transferase, gene murG (Sputcn32_0487), UniProt A4Y2N6, EC 2.4.1.227
  di-trans,octa-cis-undecaprenyl diphospho-N-acetyl-alpha-D-muramoyl-L-alanyl-D-glutamyl-meso-2,6-diaminopimeloyl-D-alanyl-D-alanine + UDP-N-acetyl-alpha-D-glucosamine = di-trans,octa-cis-undecaprenyl diphospho-[N-acetyl-alpha-D-glucosaminyl-(1->4)]-N-acetyl-alpha-D-muramoyl-L-alanyl-D-glutamyl-meso-2,6-diaminopimeloyl-D-alanyl-D-alanine + UDP + H(+) [RHEA:31227]
  Location: Cell inner membrane; Peripheral membrane protein; Cytoplasmic side
  Evidence for the pathway: by sequence model
